Pathway figure: Cardiac ankyrin-B macromolecular complex
Paper: Regulation of the ankyrin-B-based targeting pathway following myocardial infarction. Thomas J. Hund, et al. Cardiovasc Res. 2009 Mar 1;81(4):742-749. PMC2642599, F8

Caption: Cardiac ankyrin-B macromolecular complex. AnkB establishes a complex at the cardiomyocyte cell membrane consisting of the Na+/Ca2+ exchanger, Na+/K+ ATPase, the IP3 receptor, and PP2A. Reduction of AnkB in heart disease may disrupt the subcellular localization of these critical proteins.
